Fedratinib Attenuates Bleomycin-Induced Pulmonary Fibrosis via the JAK2/STAT3 and TGFB1 Signaling Pathway
Fedratinib Attenuates Bleomycin-Induced Pulmonary Fibrosis via the JAK2/STAT3 and TGF-β1 Signaling Pathway. Hao Ruan, et al. Molecules. 2021 Aug;26(15):4491. PMC8347567, F10

Mechanisms of the anti-pulmonary-fibrosis effect of fedratinib. Fedratinib improves bleomycin-induced pulmonary fibrosis in mice by inhibiting aberrant mesenchymal marker expression of AECs, fibroblast-to-myofibroblast transition, inflammation and apoptosis by targeting the JAK2 receptor and TGF-β1 downstream Smad3 and MAPK signaling pathways.

Possible Homo sapiens genes, matched automatically to the figure's text: SMAD3, JAK2, STAT3
Possible Mus musculus genes, matched automatically to the figure's text: Smad3, Jak2, Stat3
